1-isoheptadecanoyl-sn-glycerol 3-phosphate (cpd15671) in ModelSEED biochemistry

formula C20H40O7P, charge -1, mass 423.0

Formed in:
- Glycerol-3-phosphate + fa11coa <=> CoA + 1-isoheptadecanoyl-sn-glycerol 3-phosphate (rxn10205, EC 2.3.1.15)
Consumed in:
- fa11coa + 1-isoheptadecanoyl-sn-glycerol 3-phosphate <=> CoA + H+ + 1,2-diisoheptadecanoyl-sn-glycerol 3-phosphate (rxn10214, EC 2.3.1.51)